Reaction: NAD+ + H2O + (Z)-2-((N-Methylformamido)methylene)-5-hydroxybutanolactone <-> NADH + H+ + (E)-2-((N-Methylformamido)methylene)succinate (SABIO-RK)

Acinetobacter baylyi: enzyme, tgnC (Q6F9F7). Source: Elucidation of the trigonelline degradation pathway reveals previously undescribed enzymes and metabolites (PMID 29686076).
  (Z)-2-((N-Methylformamido)methylene)-5-hydroxybutanolactone + H2O + NAD+ => NADH + H+ + (E)-2-((N-Methylformamido)methylene)succinate; rate law Michaelis-Menten; recombinant; 25 °C; kcat/Km(NAD+) 2800 M^-1 s^-1, concentration((Z)-2-((N-Methylformamido)methylene)-5-hydroxybutanolactone) 0.0013 M, kcat 2.5 ± 0.4 s^-1, Km(NAD+) 0.0009 ± 0.00019 M
  H2O + (Z)-2-((N-Methylformamido)methylene)-5-hydroxybutanolactone + NAD+ => NADH + H+ + (E)-2-((N-Methylformamido)methylene)succinate; rate law Michaelis-Menten; recombinant; 25 °C; concentration(NAD+) 0.0066 M, Km((Z)-2-((N-Methylformamido)methylene)-5-hydroxybutanolactone) 0.00014 ± 4e-05 M, kcat/Km((Z)-2-((N-Methylformamido)methylene)-5-hydroxybutanolactone) 1.8e+04 M^-1 s^-1